CDP-diacylglycerol biosynthesis I

Organisms with evidence: Arabidopsis thaliana col, Escherichia coli K-12 substr. MG1655, Homo sapiens, Limnanthes douglasii, Vigna radiata radiata
Source: MetaCyc

Steps:
1. glycerone phosphate + NAD(P)H + H+ => sn-glycerol 3-phosphate + NAD(P)+ (EC 1.1.1.94; GLYC3PDEHYDROGBIOSYN-RXN)
   enzyme: glycerol-3-phosphate dehydrogenase [Clostridium acetobutylicum], encoded by gpsA (CA_C1712)
   enzyme: glycerol-3-phosphate dehydrogenase [Escherichia coli], encoded by gpsA (b3608); inhibited by sn-glycerol 3-phosphate (competitive), palmitoyl-CoA (noncompetitive), a long-chain fatty acyl-CoA; located in cytosol
   enzyme: glycerol-3-phosphate dehydrogenase [Synechocystis sp. PCC 6803], encoded by gpsA (slr1755)
2. an acyl-CoA + sn-glycerol 3-phosphate => a 1-acyl-sn-glycerol 3-phosphate + coenzyme A (EC 2.3.1.15; RXN-1381)
   enzyme: glycerol-3-phosphate O-acyltransferase [Arabidopsis thaliana], encoded by GPAT9 (At5g60620)
   enzyme: acyl-CoA:sn-glycerol-3-phosphate 1-O-acyltransferase [Escherichia coli], encoded by plsB (b4041); activated by Mg2+, spermidine; inhibited by L-glyceraldehyde 3-phosphate (competitive), 3,4,-dihydroxybutylphosphonate (mixed), ACP-MONOMER, DL-glyceraldehyde 3-phosphate (mixed), 1,3-propanediol-P (mixed), coenzyme A, diacetyl, phenylglyoxal, ethyleneglycol phosphate (mixed), glycerone phosphate (mixed), phosphate (competitive); located in inner membrane (sensu Gram-negative Bacteria)
   enzyme: glycerol-3-phosphate-O-acyltransferase [Saccharomyces cerevisiae], encoded by SCT1 (YBL011W), GPT2 (YKR067W)
   enzyme: glycerol 3-phosphate acyltransferase [Homo sapiens], encoded by GPAM (Q9HCL2); located in plasma membrane (sensu Animalia), mitochondrial inner membrane, mitochondrial outer membrane, mitochondrion
3. an acyl-CoA + a 1-acyl-sn-glycerol 3-phosphate => a 1,2-diacyl-sn-glycerol 3-phosphate + coenzyme A (EC 2.3.1.51; RXN-1623)
   enzyme: lysophosphatidate acyltransferase, gene not recorded
   enzyme: 1-acyl-sn-glycerol-3-phosphate acyltransferase epsilon [Homo sapiens], encoded by AGPAT5 (Q9NUQ2); located in membrane
   enzyme: 1-acyl-sn-glycerol-3-phosphate acyltransferase gamma [Homo sapiens], encoded by AGPAT3 (UNQ759/PRO1490)
   enzyme: acyl-CoA:1-acyl-sn-glycerol-3-phosphate 2-O-acyltransferase [Escherichia coli], encoded by plsC (b3018); located in inner membrane (sensu Gram-negative Bacteria)
   enzyme: 1-acyl-sn-glycerol-3-phosphate acyltransferase beta [Homo sapiens], encoded by AGPAT2 (O15120); located in membrane
   enzyme: 1-acyl-sn-glycerol-3-phosphate acyl transferase [Saccharomyces cerevisiae], encoded by SLC1 (YDL052C)
   enzyme: 1-acyl-sn-glycerol-3-phosphate acyltransferase delta [Homo sapiens], encoded by AGPAT4 (UNQ499/PRO1016)
   enzyme: 1-acyl-sn-glycero-3-phosphate acyltransferase [Homo sapiens], encoded by AGPAT1 (Q99943); located in endoplasmic reticulum membrane
   enzyme: lysophosphatidate acyltransferase [Limnanthes douglasii], encoded by LAT1, LAT2
4. CTP + a 1,2-diacyl-sn-glycerol 3-phosphate + H+ => a CDP-diacylglycerol + diphosphate (EC 2.7.7.41; CDPDIGLYSYN-RXN)
   enzyme: phosphatidate cytidylyltransferase [Arabidopsis thaliana], encoded by VTE5 (At5g04490); located in chloroplast membrane
   enzyme: phosphatidate cytidylyltransferase, gene not recorded (protein phosphatidate cytidylyltransferase 1)
   enzyme: CTP:phosphatidate cytidyltransferase [Escherichia coli], encoded by cdsA (b0175); located in inner membrane (sensu Gram-negative Bacteria)
   enzyme: CDP-diacylglycerol synthase [Arabidopsis thaliana], encoded by AT1G62430 (At1g62430); located in membrane
   enzyme: CDP-diacylglycerol synthase, gene not recorded
   enzyme: phosphatidate cytidylyltransferase [Staphylococcus aureus], encoded by cdsA (SAV1261)
   enzyme: phosphatidate cytidylyltransferase [Homo sapiens], encoded by CDS1; located in membrane, endoplasmic reticulum
   enzyme: phosphatidate cytidylyltransferase [Homo sapiens], encoded by CDS2; located in mitochondrial inner membrane

Genes (20): gpsA, GPAT9, plsB, SCT1, GPT2, GPAM, AGPAT5, AGPAT3, plsC, AGPAT2, SLC1, AGPAT4, AGPAT1, LAT1, LAT2, VTE5, cdsA, AT1G62430, CDS1, CDS2

Identifier: PWY-5667
Synonyms: CDP-diacylglycerol biosynthesis
Pathway class: CDP-diacylglycerol Biosynthesis
Part of: superpathway of phospholipid biosynthesis II (plants); superpathway of phospholipid biosynthesis I (bacteria); phosphatidylglycerol biosynthesis II
Linked pathways: glycerone phosphate -> glycolysis I (from glucose 6-phosphate); a CDP-diacylglycerol -> cardiolipin biosynthesis I -> phosphatidylserine and phosphatidylethanolamine biosynthesis I
Expected taxonomic range: Eukaryota; Bacteria
References: PMID 6997313

Summary:
General Background

Phospholipids are important membrane components. Most of the phospholipids belong to the category of phosphoglycerides. The simplest phosphoglycerides, which are known as phosphatidates, are composed of a glycerol molecule attached to two fatty acids and one phosphate group. The carboxyl group of each fatty acid is esterified to the hydroxyl groups on carbon-1 and carbon-2 of the glycerol molecule, while the phosphate group is attached to carbon-3 by an ester link. Phosphatidates are precursors for many phosphoglycerides found in animals, plants and yeast, including a phosphatidylinositol, an L-1-phosphatidylserine, an L-1-phosphatidylethanolamine, and a cardiolipin.

As part of the synthesis of phosphoglycerides, either the phosphatidate or the modifying compound need to be activated by CTP. In some cases, the modifying compound is activated, as in the case of choline and ethanolamine, which form CDP-choline and CDP-ethanolamine, respectively. However, in the case of other compounds, such as L-serine and myo-inositol, the phosphatidate is activated first, forming a CDP-diacylglycerol, which then reacts with the modifying compound to form the phosphoglyceride.

About This Pathway

This pathway describes the biosynthesis of a CDP-diacylglycerol in eukaryotes and some Gram-negative bacteria (primarily the Gammaproteobacteria). In this pathway the production of the intermediate a 1-acyl-sn-glycerol 3-phosphate is catalyzed by the membrane-bound enzyme glycerol-3-phosphate acyltransferase. The bacterial enzyme, encoded by plsB, can utilize either an acyl-[acyl-carrier protein] or a long-chain acyl-CoA thioesters as the acyl donors, while the eukaryotic enzymes can only accept the acyl-CoA thiesters.

The addition of the second acyl moiety is catalyzed by 1-acylglycerol-3-phosphate O-acyltransferase. The bacterial enzyme, which is universally expressed in all bacteria, is encoded by plsC. As in the case of PlsB, the bacterial enzyme can utilize either a fatty acyl-[acp] or an acyl-CoA thioester as the acyl donor, while the eukaryotic enzyme can only accept acyl-CoA thioesters.

A pathway that describes the usage of fatty acyl-[acp] donors can be found at CDP-diacylglycerol biosynthesis II. It should be noted that most bacteria utilize a different route for the synthesis of a 1-acyl-sn-glycerol 3-phosphate, as described in CDP-diacylglycerol biosynthesis III.

More information can be found in superpathway of phospholipid biosynthesis II (plants).
